# NPFF
Organism: Homo sapiens
Identifier: O15130
Protein name: Pro-FMRFamide-related neuropeptide FF

Regulation collected from pathway and interaction resources:
1. FOXP3 (Forkhead box protein P3) regulates transcription of NPFF [HTRIdb; PMID 20554955]
2. POU2F1 (POU domain, class 2, transcription factor 1) induces transcription of NPFF [ExTRI, GEREDB, NTNU.Curated; PMID 16515822]

Intercellular roles and location: extracellular, intracellular, ligand, secreted